MNXR120308: Pro-Pro endopeptidase

Reaction: a peptide with an N-terminal L-proline + a peptide with a C-terminal L-proline = a peptide with an internal L-proline-L-proline bond + H2O
Mass and charge balanced.
Compounds:
- a peptide with an N-terminal L-proline (MNXM147424; metacycM:Protein-With-N-Terminal-Pro), C7H11N2O2*2, charge 1, SMILES [*]C(=O)[C@@H]([*])NC(=O)[C@@H]1CCC[NH2+]1
- a peptide with a C-terminal L-proline (MNXM148820; metacycM:Protein-With-C-Terminal-Pro), C7H9N2O3*2, charge -1, SMILES [*]N[C@H]([*])C(=O)N1CCCC1C(=O)[O-]
- a peptide with an internal L-proline-L-proline bond (MNXM148823; metacycM:Protein-with-Pro-Pro-bond), C14H18N4O4*4, charge 0, SMILES [*]N[C@H]([*])C(=O)N1CCC[C@H]1C(=O)N1CCC[C@H]1C(=O)N[C@H]([*])C([*])=O
- H2O (WATER; mnx:WATER), H2O, charge 0, SMILES [H]O[H]
EC numbers: 3.4.24.89 (Pro-Pro endopeptidase)

The same reaction in each source database:
- MetaCyc RXN-16705: a peptide with an internal L-proline-L-proline bond + H2O => a peptide with a C-terminal L-proline + a peptide with an N-terminal L-proline
